# C1y-C4a:C8y+N1y+*-*+*+O4a:C1b-C1b; C8y-C8x:O1a-*:C8x+C8y-C8x+C8y; C8y-C8x:O2a-*:C8x+C8y-C8x+C8y; O2a-O1a:C1a-*:C8y-C8y
KEGG reaction class RC02284 (atom-type changes at the reaction centre, the different atoms and the matched atoms)

[Substrate-product pairs]
- 4-Hydroxydihydrocinnamaldehyde / (S)-Autumnaline

[Reactions]
- Dopamine + 4-Hydroxydihydrocinnamaldehyde <=> (S)-Autumnaline (R08447)
